One subsystem of OptFlux repository model iCY1106, a genome-scale metabolic model of an organism that the file does not name: 1 reaction and 1 gene.

1. pyridoxine kinase, EC 2.7.1.35
   adenosine 5'-triphosphate + pyridoxine -> H+ + adenosine 5'-diphosphate + pyridoxine-5'-phosphate  (cytoplasm)
   Genes: MA-189-123

Subsystem: Metabolism of Cofactors and Vitamins:Vitamin B8 metabolism